Cadmium
Oncorhynchus mykiss, Comparative Toxicogenomics Database, MeSH D002104

Cadmium results in increased expression of mRNA:
- CCN2, MMP13 (PMID 15240111)
- G6PD, SLC39A1 (PMID 18394669)
- MC2R, MRAP (PMID 30685544)
- MT1X, MTB (PMID 17948801)
- GNRH1 (PMID 15317685)

Cadmium results in decreased expression of mRNA:
- KRT16, KRT24, MMP9 (PMID 15240111)
- ER (PMID 15317685)

Cadmium binds to protein:
- ESR1 (PMID 16572797)
- MT1X (PMID 16302966)

Cadmium results in decreased activity of protein:
- CAT (PMID 16828738)

Cadmium affects the expression of mRNA:
- HSP70A (PMID 21371606)

Interactions in context:
- Cadmium inhibits the reaction [Estradiol results in increased expression of ER mRNA] (PMID 15317685)
- Cadmium inhibits the reaction [Estradiol binds to ESR1 protein] (PMID 16572797)
- Cadmium inhibits the reaction [POMC protein results in increased expression of MC2R mRNA] (PMID 30685544)
- Cadmium inhibits the reaction [POMC protein results in increased expression of MRAP mRNA] (PMID 30685544)
- Cadmium inhibits the reaction [POMC protein results in increased secretion of Hydrocortisone] (PMID 15019247)

Effects on cell and tissue processes:
- Cadmium affects cortisol metabolic process, in Plasma (PMID 30685544)
- [Cadmium affects cortisol metabolic process] which results in increased abundance of Hydrocortisone, in Plasma (PMID 30685544)
- Cadmium inhibits the reaction [[POMC protein affects cortisol metabolic process] which results in increased abundance of Hydrocortisone], in Head Kidney (PMID 30685544)
